Haecon_GEMv05: Keratan sulfate biosynthesis
Organism: Haemonchus contortus
38 reactions and 4 genes.

- keratan sulfate I biosynthesis, precursor 1 + UDP-N-acetylglucosamine -> H+ + keratan sulfate I biosynthesis, precursor 2 + UDP in the Golgi apparatus. MAR07336, encoded by V3C99_006128 or V3C99_010049.
- keratan sulfate I biosynthesis, precursor 2 + UDP-galactose -> H+ + keratan sulfate I biosynthesis, precursor 3 + UDP in the Golgi apparatus. MAR07337, encoded by V3C99_016014 or V3C99_016015.
- keratan sulfate I biosynthesis, precursor 3 + UDP-N-acetylglucosamine -> H+ + keratan sulfate I biosynthesis, precursor 4 + UDP in the Golgi apparatus. MAR07338, encoded by V3C99_006128 or V3C99_010049.
- keratan sulfate I biosynthesis, precursor 5 + UDP-galactose -> H+ + keratan sulfate I biosynthesis, precursor 6 + UDP in the Golgi apparatus. MAR07340, encoded by V3C99_016014 or V3C99_016015.
- keratan sulfate I biosynthesis, precursor 6 + UDP-N-acetylglucosamine -> H+ + keratan sulfate I biosynthesis, precursor 7 + UDP in the Golgi apparatus. MAR07341, encoded by V3C99_006128 or V3C99_010049.
- keratan sulfate I biosynthesis, precursor 8 + UDP-galactose -> H+ + keratan sulfate I biosynthesis, precursor 9 + UDP in the Golgi apparatus. MAR07343, encoded by V3C99_016014 or V3C99_016015.
- keratan sulfate I biosynthesis, precursor 9 + UDP-N-acetylglucosamine -> H+ + keratan sulfate I biosynthesis, precursor 10 + UDP in the Golgi apparatus. MAR07344, encoded by V3C99_006128 or V3C99_010049.
- keratan sulfate I biosynthesis, precursor 11 + UDP-galactose -> H+ + keratan sulfate I biosynthesis, precursor 12 + UDP in the Golgi apparatus. MAR07346, encoded by V3C99_016014 or V3C99_016015.
- keratan sulfate I biosynthesis, precursor 12 + UDP-N-acetylglucosamine -> H+ + keratan sulfate I biosynthesis, precursor 13 + UDP in the Golgi apparatus. MAR07347, encoded by V3C99_006128 or V3C99_010049.
- keratan sulfate I biosynthesis, precursor 14 + UDP-galactose -> H+ + keratan sulfate I biosynthesis, precursor 15 + UDP in the Golgi apparatus. MAR07349, encoded by V3C99_016014 or V3C99_016015.
- keratan sulfate I biosynthesis, precursor 15 + UDP-N-acetylglucosamine -> H+ + keratan sulfate I biosynthesis, precursor 16 + UDP in the Golgi apparatus. MAR07350, encoded by V3C99_006128 or V3C99_010049.
- keratan sulfate I biosynthesis, precursor 17 + UDP-galactose -> H+ + keratan sulfate I biosynthesis, precursor 18 + UDP in the Golgi apparatus. MAR07352, encoded by V3C99_016014 or V3C99_016015.
- keratan sulfate I biosynthesis, precursor 18 + UDP-N-acetylglucosamine -> H+ + keratan sulfate I biosynthesis, precursor 19 + UDP in the Golgi apparatus. MAR07353, encoded by V3C99_006128 or V3C99_010049.
- keratan sulfate I biosynthesis, precursor 20 + UDP-galactose -> H+ + keratan sulfate I biosynthesis, precursor 21 + UDP in the Golgi apparatus. MAR07355, encoded by V3C99_016014 or V3C99_016015.
- keratan sulfate I biosynthesis, precursor 21 + UDP-N-acetylglucosamine -> H+ + keratan sulfate I biosynthesis, precursor 22 + UDP in the Golgi apparatus. MAR07356, encoded by V3C99_006128 or V3C99_010049.
- keratan sulfate I biosynthesis, precursor 23 + UDP-galactose -> H+ + keratan sulfate I biosynthesis, precursor 24 + UDP in the Golgi apparatus. MAR07358, encoded by V3C99_016014 or V3C99_016015.
- keratan sulfate I biosynthesis, precursor 24 + UDP-N-acetylglucosamine -> H+ + keratan sulfate I biosynthesis, precursor 25 + UDP in the Golgi apparatus. MAR07359, encoded by V3C99_006128 or V3C99_010049.
- keratan sulfate I biosynthesis, precursor 26 + UDP-galactose -> H+ + keratan sulfate I biosynthesis, precursor 27 + UDP in the Golgi apparatus. MAR07361, encoded by V3C99_016014 or V3C99_016015.
- keratan sulfate I biosynthesis, precursor 27 + UDP-N-acetylglucosamine -> H+ + keratan sulfate I biosynthesis, precursor 28 + UDP in the Golgi apparatus. MAR07362, encoded by V3C99_006128 or V3C99_010049.
- keratan sulfate I biosynthesis, precursor 29 + UDP-galactose -> H+ + keratan sulfate I biosynthesis, precursor 30 + UDP in the Golgi apparatus. MAR07364, encoded by V3C99_016014 or V3C99_016015.
- keratan sulfate I biosynthesis, precursor 30 + UDP-N-acetylglucosamine -> H+ + keratan sulfate I biosynthesis, precursor 31 + UDP in the Golgi apparatus. MAR07365, encoded by V3C99_006128 or V3C99_010049.
- keratan sulfate I biosynthesis, precursor 32 + UDP-galactose -> H+ + keratan sulfate I biosynthesis, precursor 33 + UDP in the Golgi apparatus. MAR07367, encoded by V3C99_016014 or V3C99_016015.
- keratan sulfate I biosynthesis, precursor 33 + UDP-N-acetylglucosamine -> H+ + keratan sulfate I biosynthesis, precursor 34 + UDP in the Golgi apparatus. MAR07368, encoded by V3C99_006128 or V3C99_010049.
- keratan sulfate I biosynthesis, precursor 35 + UDP-galactose -> H+ + keratan sulfate I biosynthesis, precursor 36 + UDP in the Golgi apparatus. MAR07370, encoded by V3C99_016014 or V3C99_016015.
- keratan sulfate II biosynthesis, precursor 1 + UDP-galactose -> H+ + keratan sulfate II biosynthesis, precursor 2 + UDP in the Golgi apparatus. MAR07443, encoded by V3C99_016014 or V3C99_016015.
- keratan sulfate II biosynthesis, precursor 2 + UDP-N-acetylglucosamine -> H+ + keratan sulfate II biosynthesis, precursor 3 + UDP in the Golgi apparatus. MAR07444, encoded by V3C99_006128 or V3C99_010049.
- keratan sulfate II biosynthesis, precursor 3 + UDP-galactose -> H+ + keratan sulfate II biosynthesis, precursor 4 + UDP in the Golgi apparatus. MAR07445, encoded by V3C99_016014 or V3C99_016015.
- keratan sulfate II biosynthesis, precursor 4 + UDP-N-acetylglucosamine -> H+ + keratan sulfate II biosynthesis, precursor 5 + UDP in the Golgi apparatus. MAR07446, encoded by V3C99_006128 or V3C99_010049.
- keratan sulfate II biosynthesis, precursor 6 + UDP-galactose -> H+ + keratan sulfate II biosynthesis, precursor 7 + UDP in the Golgi apparatus. MAR07448, encoded by V3C99_016014 or V3C99_016015.
- keratan sulfate II biosynthesis, precursor 7 + UDP-N-acetylglucosamine -> H+ + keratan sulfate II biosynthesis, precursor 8 + UDP in the Golgi apparatus. MAR07449, encoded by V3C99_006128 or V3C99_010049.
- keratan sulfate II biosynthesis, precursor 9 + UDP-galactose -> H+ + keratan sulfate II biosynthesis, precursor 10 + UDP in the Golgi apparatus. MAR07451, encoded by V3C99_016014 or V3C99_016015.
- core 4 + 2 UDP-galactose -> 2 H+ + keratan sulfate II (core 4-linked), biosynthesis, precursor 1 + 2 UDP in the Golgi apparatus. MAR07471, encoded by V3C99_016014 or V3C99_016015.
- keratan sulfate II (core 4-linked), biosynthesis, precursor 2 + UDP-N-acetylglucosamine -> H+ + keratan sulfate II (core 4-linked), biosynthesis, precursor 3 + UDP in the Golgi apparatus. MAR07473, encoded by V3C99_006128 or V3C99_010049.
- keratan sulfate II (core 4-linked), biosynthesis, precursor 3 + UDP-galactose -> H+ + keratan sulfate II (core 4-linked), biosynthesis, precursor 4 + UDP in the Golgi apparatus. MAR07474, encoded by V3C99_016014 or V3C99_016015.
- keratan sulfate II (core 4-linked), biosynthesis, precursor 4 + UDP-N-acetylglucosamine -> H+ + keratan sulfate II (core 4-linked), biosynthesis, precursor 5 + UDP in the Golgi apparatus. MAR07475, encoded by V3C99_006128 or V3C99_010049.
- keratan sulfate II (core 4-linked), biosynthesis, precursor 6 + UDP-galactose -> H+ + keratan sulfate II (core 4-linked), biosynthesis, precursor 7 + UDP in the Golgi apparatus. MAR07477, encoded by V3C99_016014 or V3C99_016015.
- keratan sulfate II (core 4-linked), biosynthesis, precursor 7 + UDP-N-acetylglucosamine -> H+ + keratan sulfate II (core 4-linked), biosynthesis, precursor 8 + UDP in the Golgi apparatus. MAR07478, encoded by V3C99_006128 or V3C99_010049.
- keratan sulfate II (core 4-linked), biosynthesis, precursor 9 + UDP-galactose -> H+ + keratan sulfate II (core 4-linked), biosynthesis, precursor 10 + UDP in the Golgi apparatus. MAR07480, encoded by V3C99_016014 or V3C99_016015.